Calm4 (MGI:MGI:1931464)
GO-CAM causal activity model. Organism: Mus musculus.

Annotated activities:
- Calm4 has calcium ion binding [direct assay: PMID 12970338]
- Calm4 acts causally upstream of or within cellular response to leukemia inhibitory factor [expression pattern: PMID 20439489]